Biotin biosynthesis in Serratia proteamaculans (strain 568)

Class: Cofactor biosynthesis

Member: 8-amino-7-oxononanoate synthase, gene bioF (Spro_1312), UniProt A8GBC6, EC 2.3.1.47
  6-carboxyhexanoyl-[ACP] + L-alanine + H(+) = (8S)-8-amino-7-oxononanoate + holo-[ACP] + CO2 [RHEA:42288]
  Cofactors: pyridoxal 5'-phosphate
  Function: Catalyzes the decarboxylative condensation of pimeloyl-[acyl-carrier protein] and L-alanine to produce 8-amino-7-oxononanoate (AON), [acyl-carrier protein], and carbon dioxide.
  Evidence for the pathway: by sequence model
Member: Pimeloyl-[acyl-carrier protein] methyl ester esterase, gene bioH (Spro_4632), UniProt A8GKT5, EC 3.1.1.85
  6-carboxyhexanoyl-[ACP] methyl ester + H2O = 6-carboxyhexanoyl-[ACP] + methanol + H(+) [RHEA:42700]
  Location: Cytoplasm
  Function: The physiological role of BioH is to remove the methyl group introduced by BioC when the pimeloyl moiety is complete. It allows to synthesize pimeloyl-ACP via the fatty acid synthetic pathway through the hydrolysis of the ester bonds of pimeloyl-ACP esters.
  Evidence for the pathway: by sequence model

Sub-pathway: biotin from 7,8-diaminononanoate
Step 2 of 2: Biotin synthase, gene bioB (Spro_1311), UniProt A8GBC5, EC 2.8.1.6
  (4R,5S)-dethiobiotin + (sulfur carrier)-SH + 2 reduced [2Fe-2S]-[ferredoxin] + 2 S-adenosyl-L-methionine = (sulfur carrier)-H + biotin + 2 5'-deoxyadenosine + 2 L-methionine + 2 oxidized [2Fe-2S]-[ferredoxin] [RHEA:22060]
  Cofactors: [4Fe-4S] cluster, [2Fe-2S] cluster
  Function: Catalyzes the conversion of dethiobiotin (DTB) to biotin by the insertion of a sulfur atom into dethiobiotin via a radical-based mechanism.
  Evidence for the pathway: by sequence model
